Pathway figure: Antitumor effects of corilagin
Paper: Corilagin induces the apoptosis of hepatocellular carcinoma cells through the mitochondrial apoptotic and death receptor pathways. Yuan Deng, et al. Oncol Rep. 2018 Jun;39(6):2545-2552. PMC5983927, Figure 7
Automatic matches of the figure's words to Homo sapiens gene names (unchecked): FAS, FADD, BAX, BID

Caption: The signaling pathway which is involved in the antitumor effects of corilagin.
